MNXR193021: reaction in the MetaNetX namespace

Reaction: bis(tungstenpterin) cofactor + H2O = molybdopterin + W-molybdopterin cofactor
Not balanced or not checked.
Compounds:
- bis(tungstenpterin) cofactor (MNXM1132297; metacycM:CPD-22998), C20H20N10O13P2S4W, charge -4, SMILES NC1=NC2=C(N[C@H]3C4=C(S[W]5(=O)(SC6=C(S5)[C@@H]5NC7=C(N=C(N)NC7=O)N[C@@H]5O[C@@H]6COP(=O)([O-])[O-])S4)[C@@H](COP(=O)([O-])[O-])O[C@H]3N2)C(=O)N1
- H2O (WATER; mnx:WATER), H2O, charge 0, SMILES [H]O[H]
- molybdopterin (MNXM1365590; chebi:58698), C10H11N5O6PS2, charge -3, SMILES NC1=NC2=C(N[C@H]3C(S)=C([S-])[C@@H](COP(=O)([O-])[O-])O[C@H]3N2)C(=O)N1
- W-molybdopterin cofactor (MNXM97275; chebi:71305), C10H10N5O9PS2W, charge -4, SMILES NC1=NC2=C(N[C@H]3C4=C(S[W-](=O)(=O)([O-])S4)[C@@H](COP(=O)([O-])[O-])O[C@H]3N2)C(=O)N1
EC numbers: 2.10.1.M1

The same reaction in each source database:
- MetaCyc RXN-21296: WO2-molybdopterin cofactor + molybdopterin + H+ => bis(tungstenpterin) cofactor + H2O
